Drug group: Renin inhibitor
KEGG drug group DG01923

## Class
- Cardiovascular agent
- DG01925  Renin-angiotensin system inhibitor
- DG03231  Antihypertensive

## Members
- D09038  Remikiren (INN)
- Aliskiren
- D03208  Aliskiren (USAN/INN)
- D06412  Aliskiren fumarate (JAN/USAN)  <JP/US>
- D03738  Enalkiren (USAN/INN)
- D03741  Ditekiren (USAN)
- D03743  Terlakiren (USAN/INN)
- D03745  Zankiren hydrochloride (USAN)
